4-methoxymethcathinone
Homo sapiens, Comparative Toxicogenomics Database, MeSH C558328

Effects on cell and tissue processes:
- 4-methoxymethcathinone results in decreased ATP biosynthetic process, in Hep G2 Cells (PMID 28645576)
- 4-methoxymethcathinone results in increased cell death, in Hep G2 Cells (PMID 28645576)
